(4R)-carvone biosynthesis (MetaCyc pathway)

4 reactions in ModelSEED biochemistry, ordered through shared intermediates.

1. Geranyldiphosphate => PPi + Limonene
  geranyl-diphosphate diphosphate-lyase [cyclizing; (4S)-limonene-forming], rxn01473; EC 4.2.3.16
2. NADPH + O2 + H+ + Limonene => H2O + NADP + (-)-trans-Carveol
  (-)-Limonene,NADPH:oxygen oxidoreductase (6-hydroxylating), rxn01786; EC 1.14.13.48
3. NADP + (-)-trans-Carveol <=> NADPH + H+ + Carvol
  (-)-trans-Carveol:NADP+ oxidoreductase, rxn02234; EC 1.1.1.243; dG'0 2.2 +/- 0.4 kcal/mol (eQuilibrator)
4. O2 + Limonene + Reduced flavin <=> H2O + H+ + (-)-trans-Carveol + Flavin
  unnamed reaction, rxn44260; EC 1.14.14.51

Classes: Monoterpenoid Biosynthesis; Terpenoid Biosynthesis; Secondary Metabolite Biosynthesis